2-dehydro-3-deoxy-L-galactonate 5-dehydrogenase
Rhea reaction RHEA:47988

Enzyme classification: EC 1.1.1.389, 2-dehydro-3-deoxy-L-galactonate 5-dehydrogenase
Equation: 2-dehydro-3-deoxy-L-galactonate + NAD(+) = 3-deoxy-D-glycero-2,5-hexodiulosonate + NADH + H(+)
Participants:
- 2-dehydro-3-deoxy-L-galactonate [2-keto-3-deoxy-L-galactonate]: CHEBI:75545; formula C6H9O6, charge -1; SMILES O=C([O-])C(=O)C[C@H](O)[C@@H](O)CO
- NAD(+) [NAD(1−)]: CHEBI:57540; formula C21H26N7O14P2, charge -1; SMILES NC(=O)c1ccc[n+]([C@@H]2O[C@H](COP(=O)([O-])OP(=O)([O-])OC[C@H]3O[C@@H](n4cnc5c(N)ncnc54)[C@H](O)[C@@H]3O)[C@@H](O)[C@H]2O)c1
- 3-deoxy-D-glycero-2,5-hexodiulosonate [3-deoxy-D-glycero-hexo-2,5-diulosonate]: CHEBI:29071; formula C6H7O6, charge -1; SMILES O=C([O-])C(=O)C[C@H](O)C(=O)CO
- NADH [NADH(2−)]: CHEBI:57945; formula C21H27N7O14P2, charge -2; SMILES NC(=O)C1=CN([C@@H]2O[C@H](COP(=O)([O-])OP(=O)([O-])OC[C@H]3O[C@@H](n4cnc5c(N)ncnc54)[C@H](O)[C@@H]3O)[C@@H](O)[C@H]2O)C=CC1
- H(+) [hydron]: CHEBI:15378; formula H, charge 1; SMILES [H+]
Reaction SMILES (left to right): O=C([O-])C(=O)C[C@H](O)[C@@H](O)CO.NC(=O)C1=CC=C[N+]([C@@H]2O[C@H](COP(=O)([O-])OP(=O)([O-])OC[C@H]3O[C@@H](N4C=NC5=C4N=CN=C5N)[C@H](O)[C@@H]3O)[C@@H](O)[C@H]2O)=C1>>O=C([O-])C(=O)C[C@H](O)C(=O)CO.NC(=O)C1=CN([C@@H]2O[C@H](COP(=O)([O-])OP(=O)([O-])OC[C@H]3O[C@@H](N4C=NC5=C4N=CN=C5N)[C@H](O)[C@@H]3O)[C@@H](O)[C@H]2O)C=CC1.[H+]
Status: approved, chemically balanced.
Cross-references: MetaCyc RXN-16964; KEGG R11035
Comment: Published in: Lee, S.B., Cho, S.J., Kim, J.A., Lee, S.Y., Kim, S.M. and Lim, H.S. Metabolic pathway of 3,6-anhydro-L-galactose in agar-degrading microorganisms. Biotechnol. Bioprocess Eng. 19, 866–878 (2014) .

Enzymes curated in Swiss-Prot (1 proteins, 1 organisms):
- Pseudoalteromonas atlantica (strain T6c / ATCC BAA-1087): Patl_2551, 2-dehydro-3-deoxy-L-galactonate 5-dehydrogenase (Q15SS1; experimental)
